IFI16
Type: protein
Organism: Homo sapiens
Identifier: Q16666
Protein name: Gamma-interferon-inducible protein 16

Curated causal relations that act on it:
- CSNK2A1 (Casein kinase II subunit alpha) up-regulates the activity of IFI16 by phosphorylation at Ser132 (GAQKRKKsTKEKAGP).
  Evidence (PMID 11115400; Homo sapiens, HeLa cell): Here we examine the functionality of the interferon-induced factor 16 (IFI 16) CcN motif, demonstrating its ability to target a heterologous protein to the nucleus, and to be phosphorylated specifically by the CcN-motif-phosphorylating protein kinase CK2 (CK2).   Specific phosphorylation of IFI 16 Ser132 in HeLa cell extracts and by purified CK2 in vitro